Regulon: LexA regulon
Organism: Eubacterium rectale ATCC 33656
Source: RegPrecise 3
Regulator type: Transcription factor
Regulation mode: repressor
Size: 8 genes in 5 operons
Method: comparative genomics reconstruction; positions are relative to the first gene's start codon
Biological process: SOS response
Effector: DNA damage
Regulator family: LexA
Regulator locus tag: EUBREC_1701
Regulog: LexA - Clostridia-3

Regulated operons:
- recA-recX. Site: ACGAACGTTTGTTCGC at -35 (score 5.1). Genes: recA (EUBREC_2228): Recombination protein A; recX (EUBREC_2227): regulatory protein RecX.
- lexA. Sites: CCGAACATGTGTTTGT at -210 (score 5); TCGAACAATCGTTTGT at -169 (score 4.9); ACGAACAAAATTTCGG at -143 (score 4.7). Genes: lexA (EUBREC_1701): SOS-response repressor and protease LexA (EC 3.4.21.88).
- COG4277-BACPEC_02112. Sites: CCGAACATATGTTGTA at -55 (score 4.7); GCAAACAGATGTTCGA at -35 (score 4.9). Genes: COG4277 (EUBREC_2296): Predicted DNA-binding protein with the Helix-hairpin-helix motif; BACPEC_02112 (EUBREC_2295): Uracil-DNA glycosylase, family 1.
- umuC-BACPEC_01776. Site: ACAAACATATGTTCTT at -49 (score 5.4). Genes: umuC (EUBREC_1131): DNA polymerase V involved in DNA-repair; BACPEC_01776 (EUBREC_1132): hypothetical protein.
- PF01476. Sites: CCGAAATTTTGTTCGT at -75 (score 4.7); ACAAACGATTGTTCGA at -49 (score 4.9); ACAAACACATGTTCGG at -8 (score 5). Genes: PF01476 (EUBREC_1702): Peptidoglycan-binding lysin domain.
